prostaglandin B2
Rattus norvegicus, Comparative Toxicogenomics Database, MeSH C042026

Effects on cell and tissue processes:
- [[Tetrachlorodibenzodioxin results in increased arachidonic acid metabolic process] which results in increased prostanoid metabolic process] which results in increased abundance of prostaglandin B2, in Liver (PMID 32387183)
- prostaglandin B2 inhibits the reaction [Glucagon results in increased glycogen catabolic process], in Hepatocytes (PMID 2158311)
